Organism: Bartonella bacilliformis (strain ATCC 35685 / KC583 / Herrer 020/F12,63)

Sub-pathway: glycine from L-serine
Step 1 of 1: Serine hydroxymethyltransferase, gene glyA (BARBAKC583_0629), UniProt A1USI0, EC 2.1.2.1
  (6R)-5,10-methylene-5,6,7,8-tetrahydrofolate + glycine + H2O = (6S)-5,6,7,8-tetrahydrofolate + L-serine [RHEA:15481]
  Cofactors: pyridoxal 5'-phosphate
  Location: Cytoplasm
  Evidence for the pathway: by sequence model

Pathway: glycine biosynthesis (amino-acid biosynthesis) in Bartonella bacilliformis (strain ATCC 35685 / KC583 / Herrer 020/F12,63).
